Repression of NRF2 signaling by members of the NFKB pathway
When NRF2 Talks, Who's Listening?. Nobunao Wakabayashi, et al. Antioxid Redox Signal. 2010 Dec 1;13(11):1649-1663. PMC2966480, FIG. 5

Repression of NRF2 signaling by members of the NF-κB pathway. p65 represses NRF2-dependent transcription at the ARE when phosphorylated on S276 by either competition for coactivator binding proteins or by recruiting HDAC to the ARE, which can deacetylate histone H4 and MafK.

Candidate Mus musculus genes, from OCR of the figure and alias matching: Mafk, 106821731, ac
